MNXR130223: tripeptide aminopeptidase

Reaction: Met-Gly-Gly + H2O = glycylglycine + L-methionine
Mass and charge balanced.
Compounds:
- Met-Gly-Gly (MNXM168316; sabiorkM:26156), C9H17N3O4S, charge 0, SMILES CSCCC(N)C(O)=NCC(O)=NCC(=O)O
- H2O (WATER; mnx:WATER), H2O, charge 0, SMILES [H]O[H]
- glycylglycine (MNXM727715; chebi:356445), C4H8N2O3, charge 0, SMILES [NH3+]CC(=O)NCC(=O)[O-]
- L-methionine (MNXM738804; chebi:57844), C5H11NO2S, charge 0, SMILES CSCC[C@H]([NH3+])C(=O)[O-]
EC numbers: 3.4.11.4 (tripeptide aminopeptidase)

The same reaction in each source database:
- SABIO-RK 11024: H2O + Met-Gly-Gly = Methionine + Gly-Gly
